Complex: ERBB4-ESR1 complex
Species: Homo sapiens
Database: CORUM
Description: Estrogen induces nuclear translocation of the proteolytic processed ERBB4 intracellular domain (4ICD) and nuclear translocation of 4ICD requires functional ligand-bound ESR1. ERBB4 itself is an estrogen-inducible gene and the ERBB4 promoter harbors a consensus estrogen response element (ERE) half-site with overlapping activator protein-1 elements that bind ER and 4ICD in response to estrogen.
Functions: nucleus; response to estradiol; cellular response to hormone stimulus; positive regulation of DNA-templated transcription
Drugs: Using luciferase reporter gene experiments in MCF-7 cells, it was shown that estradiol (E2) increases the activity of the ERBB4-ESR1 complex (PMID: 16912174).
Cell line: T47D cells
Purification: coimmunoprecipitation; gst pull down; fluorescence microscopy
Reference: PMID 16912174

Subunits (2):
- ESR1 (estrogen receptor 1): Estrogen receptor
- ERBB4 (erb-b2 receptor tyrosine kinase 4): Receptor tyrosine-protein kinase erbB-4
